microRNA: hsa-miR-584-3p
Species: Mus musculus
Database: miRTarBase
Content: experimentally tested microRNA to target interactions; genes are those of the organism named

Weak evidence from HITS-CLIP聽, PMID 24038734 (1):
Ankrd69
